Reaction: CMP-N-acetylneuraminate + G04854 <=> CMP + G04461
KEGG reaction R06273

Equation
CMP-N-acetylneuraminate + G04854 <=> CMP + G04461

Enzymes
* 2.4.99.4 Transferred to (EC 2.4.3.3)
